methylphosphonate degradation I

Organism: Escherichia coli K-12 MG1655
Source: EcoCyc 27.1

Steps:
1. methylphosphonate + ATP => α-D-ribose-1-methylphosphonate-5-triphosphate + adenine (EC 2.7.8.37; RXN0-6732)
   enzyme: α-D-ribose 1-methylphosphonate 5-triphosphate synthase, encoded by phnI (b4099); Km ATP 56 µM; kcat methylphosphonate 20 /s; evidence: experimental, PMID 22089136
2. α-D-ribose-1-methylphosphonate-5-triphosphate + H2O => α-D-ribose-1-methylphosphonate 5-phosphate + diphosphate + H+ (EC 3.6.1.63; RXN0-6733)
   enzyme: α-D-ribose-1-methylphosphonate-5-triphosphate diphosphatase, encoded by phnM (b4095); Km α-D-ribose-1-methylphosphonate-5-triphosphate 56 µM; kcat α-D-ribose-1-methylphosphonate-5-triphosphate 6.4 /s; evidence: experimental, PMID 22089136
3. S-adenosyl-L-methionine + α-D-ribose-1-methylphosphonate 5-phosphate + a reduced electron acceptor => 5-phospho-α-D-ribose 1,2-cyclic phosphate + methane + 5'-deoxyadenosine + L-methionine + H+ + an oxidized electron acceptor (EC 4.7.1.1; RXN0-6734)
   enzyme: carbon-phosphorous lyase, encoded by phnJ (b4098); cofactors: [4Fe-4S] iron-sulfur cluster; activated by dithionite; evidence: experimental, PMID 22089136
4. 5-phospho-α-D-ribose 1,2-cyclic phosphate + H2O => H+ + α-D-ribose 1,5-bisphosphate (EC 3.1.4.55; RXN0-6710)
   enzyme: 5-phospho-α-D-ribosyl 1,2-cyclic phosphate phosphodiesterase, encoded by phnP (b4092); cofactors: Mn2+; evidence: experimental, PMID 21341651, 19366688
5. α-D-ribose 1,5-bisphosphate + ATP <=> 5-phospho-α-D-ribose 1-diphosphate + ADP (EC 2.7.4.23; RXN0-1401)
   enzyme: ribose 1,5-bisphosphate phosphokinase, encoded by phnN (b4094); evidence: experimental, PMID 12700258. Note: GTP does not substitute for ATP in the reaction, and the enzyme does not exhibit activity toward ribose, ribose 1-phosphate, or ribose 5-phosphate [PMID 12700258].

Genes (5): phnI, phnM, phnJ, phnP, phnN

Identifier: PWY0-1533
Synonyms: carbon-phosphorus lyase pathway
Pathway class: Methylphosphonate Degradation
Evidence: experimental
References: PMID 24600043, 1840580, 22089136

Summary:
E. coli and many other organisms can utilize organophosphonates, which are compounds with a direct carbon-phosphorous (C-P) bond, as the sole source of phosphorous [PMID 16245012]. C-P bonds are much more stable than the C-O-P phosphoester bonds of phosphates [PMID 7765831].

The utilization of phosphonates as the sole source of phosphate is "cryptic" in E. coli K-12 [PMID 2155195]. This is due to an 8 bp insertion in the phnE ORF that leads to a frameshift and premature termination of translation of PhnE. However, spontanteous revertants that have lost the 8 bp insertion can be recovered [PMID 1840580]. 

Four polypeptides, PhnG, PhnH, PhnI and PhnL, contribute to a carbon-phosphorus lyase system that catalyzes the nucleophilic attack of methylphosphonate on the anomeric carbon of ATP to form adenine and α-D-ribose-1-methylphosphonate-5-triphosphate (RPnTP). RPnTP hydrolase subsequently hydrolyzes the the triphosphate moiety of RPnTP to pyrophosphate and α-D-ribose-1-methylphosphonate 5-phosphate (PRPn). Cleavage of the C-P bond of PRPn is catalyzed by carbon-phosphorus lyase core complex subunit PhnJ in a SAM-requiring radical-based reaction that produces 5-phospho-α-D-ribose 1,2-cyclic phosphate and methane [PMID 22089136]. Finally, the PhnP phosphodiesterase cleaves the cyclic phosphate bond [PMID 19366688].

Review: [PMID 7765831]
